Participants:
- (8Z,11Z,14Z)-eicosatrienoate [all-cis-icosa-8,11,14-trienoate]: CHEBI:71589; formula C20H33O2, charge -1; SMILES CCCCC/C=C\C/C=C\C/C=C\CCCCCCC(=O)[O-]
- O2 [dioxygen]: CHEBI:15379; formula O2, charge 0; SMILES O=O
- 11-hydroperoxy-(8Z,12E,14Z)-eicosatrienoate [(8Z,12E,14Z)-11-hydroperoxyicosatrienoate]: CHEBI:134053; formula C20H33O4, charge -1; SMILES CCCCC/C=C\C=C\C(C/C=C\CCCCCCC(=O)[O-])OO
Reaction SMILES (left to right): CCCCC/C=C\C/C=C\C/C=C\CCCCCCC(=O)[O-].O=O>>CCCCC/C=C\C=C\C(C/C=C\CCCCCCC(=O)[O-])OO
Status: approved, chemically balanced.

Enzymes curated in Swiss-Prot (1 proteins, 1 organisms):
- Plexaura homomalla (Black sea rod): Allene oxide synthase-lipoxygenase protein (O16025; physiological direction left-to-right; experimental; PMID:10559269)

Literature: PMID:10559269

These participants make up RHEA:51332: (8Z,11Z,14Z)-eicosatrienoate + O2 = 11-hydroperoxy-(8Z,12E,14Z)-eicosatrienoate
